2-[4-(Acetyloxy)phenyl]-5,6,7,8-tetramethoxy-4H-1-benzopyran-4-one
KEGG compound C14963

[Properties]
- Formula: C21H20O8
- Exact mass: 400.1158
- Mol weight: 400.3787

[Classification]
- Lipids > PK  Polyketides > PK12 Flavonoids > PK1211 Flavones and Flavonols

[Cross-references]
- CAS: 6959-55-3
- PubChem: 17395961
- ChEBI: 79487
- NIKKAJI: J2.791.373C
